Regulon: YrdX3(2) regulon
Species: Ralstonia metallidurans CH34
Database: RegPrecise 3
Regulator family: GntR/MocR
Regulator locus tag: Rmet_4954
Regulog: YrdX3(2) - Ralstonia
Regulator type: Transcription factor
Size: 2 genes in 1 operons
Method: comparative genomics reconstruction; positions are relative to the first gene's start codon

Regulated operons:
- appC-appB. Site: GCATACAG-(13)-GCATACAG-(7)-CTGTATGG at -125 (score 13.8). Genes: appC (Rmet_4955): Cytochrome bd ubiquinol oxidase, subunit I; appB (Rmet_4956): Cytochrome bd ubiquinol oxidase, subunit II.
